Type: synthetic organic

Targets:
1. Nav1.1 [SCN1A] (channel blocker, family selective; pIC50 7.7; human; PMID 23818614)
2. Nav1.3 [SCN3A] (channel blocker, family selective; pIC50 7.7; human; PMID 23818614)

Ligand: ICA-121431